Formation of 2-, 4-, and 16-hydroxylation pathway estrogen metabolites from parent estrogens
Circulating estrogens and postmenopausal ovarian cancer risk in the Women’s Health Initiative Observational Study. Britton Trabert, et al. Cancer Epidemiol Biomarkers Prev. ;25(4):648-656. PMC4873440, Figure 1

Formation of 2-, 4-, and 16-hydroxylation pathway estrogen metabolites from parent estrogens. The current serum estrogen metabolite assay measures 15 of the 17 metabolites pictured; 4-Hydroxyestradiol and 16β-Hydroxyestrone (in light gray) are not measured with the current assay due to very low abundance in circulation.
